MetaCyc pathway: sulfite oxidation II

2 reactions in ModelSEED biochemistry, ordered through shared intermediates.

1. rxn19074 | adenylyl-sulfate reductase | AMP + 2 H+ + Sulfite + Acceptor <=> APS + Donor-H2 | EC 1.8.99.2
2. rxn00380 | ADP:sulfate adenylyltransferase | Phosphate + APS => ADP + Sulfate + H+ | EC 2.7.7.5; dG'0 -12.0 +/- 0.4 kcal/mol (eQuilibrator)

Classes: Sulfite Oxidation; Sulfur Oxidation; Sulfur Compound Metabolism; Inorganic Nutrient Metabolism; Degradation/Utilization/Assimilation

Contained in: superpathway of sulfur oxidation (Acidianus ambivalens)